Organism: Variovorax paradoxus (strain S110)

Sub-pathway: chorismate from D-erythrose 4-phosphate and phosphoenolpyruvate
Step 3 of 7: 3-dehydroquinate dehydratase, gene aroQ (Vapar_1707), UniProt C5CU07, EC 4.2.1.10
  3-dehydroquinate = 3-dehydroshikimate + H2O [RHEA:21096]
  Evidence for the pathway: by sequence model
Step 7 of 7: Chorismate synthase, gene aroC (Vapar_3358), UniProt C5CS25, EC 4.2.3.5
  5-O-(1-carboxyvinyl)-3-phosphoshikimate = chorismate + phosphate [RHEA:21020]
  Cofactors: FMNH2
  Evidence for the pathway: by sequence model

Pathway: chorismate biosynthesis (metabolic intermediate biosynthesis) in Variovorax paradoxus (strain S110).
